Ambenonium Chloride
Rattus norvegicus, Comparative Toxicogenomics Database, MeSH D000549

Ambenonium Chloride affects the cleavage of protein:
- App (PMID 11099780)
